Carcinomas
Organism: Homo sapiens
Source: UniProt tissue, tissue

Members (11):
BCL9L, CSAG2, ENPP2, HORMAD1, KRT2, MUC5AC, NCR3LG1, RPL13, SYMPK, TIAM1, TMPRSS3